Vertebrate complement cascades and the particular steps Lyme borreliae anti-complement protein interact
Complement Evasion Contributes to Lyme Borreliae-Host Associations. Yi-Pin Lin, et al. Trends Parasitol. ;36(7):634-645. PMC7292789, F1

The CspA, CspZ, and OspE of B. burgdorferi s.l. target the host complement regulator, FH, by inhibiting the formation C3bBb to inactivate AP. LD spirochetes also produce BBK32 and OspC that bind to C1r and C4b, respectively. These proteins inhibit CP (for BBK32 and OspC) and LP (for OspC). Additional proteins of B. burgdorferi s.l. (e.g. CspA, BGA66, and BGA71) inactivate TCC by preventing the formation of C5b-9 on the surface of spirochetes (Part of the figure is adapted from []). FH, Factor H; AP, alternative pathway; CP, classical pathway; LP, Lectin pathway; TS, terminal sequence; LD, Lyme disease; TCC, terminal complement complex

Automatic matches of the figure's words to Homo sapiens gene names (unchecked): C1R, C1S, C4A, C2, C3, C5, C9, FH
Automatic matches of the figure's words to Mus musculus gene names (unchecked): C4a, C2, C3, C9, fh
